L-methionine biosynthesis via de novo pathway in Clostridium beijerinckii (strain ATCC 51743 / NCIMB 8052) (Clostridium acetobutylicum)

Class: Amino-acid biosynthesis

Sub-pathway: O-acetyl-L-homoserine from L-homoserine
Step 1 of 1: Homoserine O-acetyltransferase, gene metAA (Cbei_1279), UniProt A6LSX9, EC 2.3.1.31
  L-homoserine + acetyl-CoA = O-acetyl-L-homoserine + CoA [RHEA:13701]
  Location: Cytoplasm
  Evidence for the pathway: by sequence model
